Plasma estradiol, increased leads to Precocious puberty
Key event relationship 3761, AOP-Wiki
Upstream event: Plasma estradiol, increased
Downstream event: Precocious puberty

Taxa (evidence): Vertebrates (moderate)
Life stages: Juvenile (moderate), Adult, reproductively mature (moderate)
Sex: Female (high)

Part of:
- Activation, estrogen receptor alpha leads to precocious puberty via increased kisspeptin release (AOP 639)

Description:
Estradiol (E2) is a key signalling estrogen hormone in the hypothalamic–pituitary-gonadal (HPG) axis cueing the initiation of development of reproductive organs and puberty in females.
Puberty occurs when reproductive organs mature and hormone levels are altered to transform an individual into capable of reproduction (for review see Laffan et al. 2018), which includes the estrus cycle in rodents (for review see Miller and Takahashi 2014; Swift et al. 2024). Precocious puberty occurs when stressors accelerate the process of sexual maturation, with associated physiological and hormone changes, cued by increased estradiol.

Evidence collection:
This Key Event Relationship was part of an Environmental Protection Agency effort to develop AOPs that establish scientifically supported causal linkages between alternative endpoints measured using new approach methodologies (NAMs) and guideline apical endpoints measured in Tier 1 and Tier 2 test guidelines (U.S. EPA, 2025) employed by the Endocrine Disruptor Screening Program (EDSP). A series of key events that represent significant, measurable, milestones connecting molecular initiation to apical endpoints indicative of adversity were identified based on scientific review articles and empirical studies. Additionally, scientific evidence supporting the causal relationships between each pair of key events was assembled and evaluated. The present effort focused primarily on empirical studies with laboratory rodents and other mammals.
Empirical studies are focused on increased plasma estradiol and resulting precious puberty, in support of development of AOP 639.
Authors of KER 3761 did a further evaluation of published peer-reviewed literature to provide additional evidence in support of the key event relationship. The literature used to support this KER began with the test guidelines and followed to primary, secondary, and/or tertiary works concerning the relevant underlying biology. In addition, search engines were used to target journal articles with term ‘Estradiol’ and ‘Precocious puberty’ to locate representative empirical studies that support the key event relationship.
Following initial human effort in AOP development, artificial Intelligence (AI)-assisted literature search and synthesis, using EPA-AI GPT5, was used to identify additional literature, and draft Uncertainties and Inconsistencies content of this KER page. Additionally, EPA-AI GPT5 was also used to check for additional text improvement in other sections. All content generated through this process were reviewed and verified by the KER author against literature sources, prior to inclusion.

Biological plausibility:
Increased plasma estradiol and resulting precocious puberty have been studied in laboratory mammals by addition of hormones (Piekarski et al. 2017), toxicants with endocrine disrupting properties (Li et al. 2018; Gan et al. 2024), and modifying diet (Bo et al. 2022). Studies involving doses of laboratory mammals with various forms of estradiol (e.g. 17beta-estradiol) are supportive of the mechanism of increases in exposure to estradiol compounds causing precocious puberty (Piekarski et al. 2017). Estradiol triggers development and maturation of reproductive organs during puberty, causing growth in the vagina and uterus from increasing proliferation and differentiation of cells.

Empirical evidence:
Species | Duration | Dose | Increased plasma estradiol? | Precocious puberty? | Summary | Citation
Mice (Mus musculus) | 21 days | 0.01 ug/g 17B-estradiol-benzoate, 48 hours later 0.2mg/g progesterone, ovariectomized. | yes | yes | Ovariectomized female rats injected with estradiol benzoate and progesterone led to statistically significant increased precocious puberty by date of vaginal opening and first estrus. | Piekarski et al. (2017)
Rats (Rattus norvegicus) | 3 generations | 1, 5 mg/kg BW Cadmium chloride | yes | yes | Female rats exposed to cadmium chloride had statistically significant increased plasma estradiol at both doses leading to statistically significant increased precocious puberty by date of vaginal opening and first estrus at 5 mg/kg BW. | Li et al. (2018)
Mice (Mus musculus) | 14 days | High fat diet | yes | yes | Female mice fed high fat diet had statistically significant increased plasma estradiol leading to statistically significant increased precocious puberty by date of vaginal opening. | Bo et al. (2022)
Mice (Mus musculus) | 21 days | 2 ug/g BW leptin | yes | yes | Female mice injected with leptin had statistically significant increased plasma estradiol leading to statistically significant increased precocious puberty by date of vaginal opening. | Zhou et al. (2023)
Mice (Mus musculus) | Until post natal day 55 | 30, 300, 3000 ug/kg/d triclosan | yes | yes | Female mice exposed to triclosan had statistically significant increased plasma estradiol at 300, 3000 ug/kg/d leading to statistically significant increased precocious puberty by vaginal canalization and date of vaginal opening at all doses. | Gan et al. (2024)

Uncertainties and inconsistencies:
- Hormone confounding effects
- Achieving reproductive maturity (as measured by precocious puberty) is influenced by a variety of hormones in laboratory rodents (i.e. progesterone, GnRH, LH, FSH), and not exclusively caused by increased estradiol (Li et al. 2018; Bo et al. 2022; Zhou et al. 2023).
- Taxonomic differences in onset of puberty
- Age of typical onset of puberty and detection methods vary considerably in different taxonomic groups (Laffen et al. 2018) with laboratory rodents and humans most studied; care should be taken to choose appropriate methods for the species of interest, with recognition of key differences in the hypothalamic–pituitary-gonadal (HPG) axis among different vertebrate groups.

Taxonomic applicability:
Life Stage: Applies to adult, reproductively mature and juveniles.
Sex: Applies to females as specific to ovaries.
Taxonomic: Primarily studied in humans and laboratory rodents. Plausible for most mammals due to conserved hormone pathways regulating hypothalamus-pituitary-gonadal axis processes. Estradiol widespread among vertebrates, including mammals (Bondesson et al. 2015), birds (Hanlon et al. 2022), fish (Li et al. 2019), reptiles (Cruz-Cano et al. 2023), and amphibians (Bondesson et al. 2015). Puberty is a process that all vertebrate species undergo in order to become sexually mature, but has been mainly studied in mammals (Ball and Wade 2013).

References:
Ball GF, Wade J. 2013. The value of comparative approaches to our understanding of puberty as illustrated by investigations in birds and reptiles. Hormones and Behavior 64(2): 211-214.
Bo T, Liu M, Tang L, Lv J, Wen J, Wang D. 2022. Effects of High-Fat Diet During Childhood on Precocious Puberty and Gut Microbiota in Mice. Frontiers in Microbiology 13: 930747.
Bondesson M, Hao R, Lin CY, Williams C, Gustafsson JA. 2015. Estrogen receptor signaling during vertebrate development. Biochimica et Biophysica Acta 1849(2): 142-151.
Cruz-Cano NB, Sanchez-Rivera UA, Alvarez-Rodriguez C, Cardenas-Leon M, Martinez-Torres M. 2023. Sex steroid receptors in the ovarian follicles of the lizard Sceloporus torquatus. Zygote. 31(4): 386-392.
Gan H, Lan H, Hu Z, Zhu B, Sun L, Jiang Y, Wu L, Liu J, Ding Z, Ye X. 2024. Triclosan induces earlier puberty onset in female mice via interfering with L-type calcium channels and activating Pik3cd. Ecotoxicology and Environmental Safety 269: 115772.
Hanlon C, Ziezold CJ, Bedecarrats GY. 2022. The Diverse Roles of 17β-Estradiol in Non-Gonadal Tissues and Its Consequential Impact on Reproduction in Laying and Broiler Breeder Hens. Frontiers in Physiology 13: 942790.
Laffan, S.B., Lorraine M. Posobiec, L.M., Jenny E. Uhl, J.E., and Vidal, J.D. 2018. Species Comparison of Postnatal Development of the Female Reproductive System. Birth Defects Research 110(3): 163-189.
Li M, Sun L, Wang D. 2019. Roles of estrogens in fish sexual plasticity and sex differentiation. General and Comparative Endocrinology 277: 9-16.
Li Z, Li T, Leng Y, Chen S, Liu Q, Feng J, Chen H, Huang Y, Zhang Q. 2018. Hormonal changes and folliculogenesis in female offspring of rats exposed to cadmium during gestation and lactation. Environmental Pollution 238: 336-347.
Miller, B.H. and Takahashi, J.S. 2014. Central circadian control of female reproductive function. Frontiers in Endocrinology 4(1): 195.
Piekarski DJ, Boivin JR, Wilbrecht L. 2017. Ovarian Hormones Organize the Maturation of Inhibitory Neurotransmission in the Frontal Cortex at Puberty Onset in Female Mice. Current Biology 27(12): 1735-1745.
Swift, K.M., Gary, N.C., and Urbanczyk, P.J. 2024. On the basis of sex and sleep: the influence of the estrous cycle and sex on sleep-wake behavior. Frontiers in Neuroscience 18:1426189.
U.S. Environmental Protection Agency. 2025. EDSP Test Guidelines and Guidance Document. https://www.epa.gov/test-guidelines-pesticides-and-toxic-substances/edsp-test-guidelines-and-guidance-document (retrieved 25 July 2025).
Zhou L, Ren Y, Li D, Zhou W, Li C, Wang Q, Yang X. 2023. Timosaponin AIII attenuates precocious puberty in mice through downregulating the hypothalamic-pituitary-gonadal axis. Acta Biochimica Polonica 70(1): 183-190.
Italics indicate edits from John Frisch April 2026. A full list of updates can be found in the Change Log on the View History page.